Relations of Homo sapiens PCAT18 in Comparative Toxicogenomics Database, through Pathway Commons

PCAT18 is affected by Aflatoxin B2 alpha [PMID 30157460]; N,N-diethyl-m-toluamide [PMID 28991164]; benzo[a]pyrene [PMID 27901495]; fipronil [PMID 28991164]; nickel atom [PMID 25583101].